Caption: Biological processes of miRNAs. Pri-miRNAs can be formed via the intronic pathway and the intergenic pathway. Processing of pri-miRNAs produces pre-miRNAs. Pre-miRNAs are cleaved by the enzyme Dicer and then re-digested to generate mature miRNAs, which can target mRNAs, resulting in mRNA degradation or translational repression.
Paper: MicroRNAs in the Regulation of RIG-I-like Receptor Signaling Pathway: Possible Strategy for Viral Infection and Cancer. Dengwang Chen, et al. Biomolecules. 2023 Sep;13(9):1344. PMC10526236, F2
Pathway figure: MicroRNAs in the Regulation of RIG-I-like Receptor Signaling Pathway: Possible Strategy for Viral Infection and Cancer
